MNXR131782: glycerophosphocholine phosphodiesterase

Reaction: H(+) + glycerol 1-phosphate + L-serine = glycerophosphoserine + H2O
Mass and charge balanced.
Compounds:
- H(+) (MNXM1; mnx:PROTON), H, charge 1, SMILES [H+]
- glycerol 1-phosphate (MNXM727061; chebi:231935), C3H7O6P, charge -2, SMILES O=P([O-])([O-])OCC(O)CO
- L-serine (MNXM737787; chebi:33384), C3H7NO3, charge 0, SMILES [NH3+][C@@H](CO)C(=O)[O-]
- glycerophosphoserine (MNXM741694; chebi:61931), C6H13NO8P, charge -1, SMILES [NH3+][C@@H](COP(=O)([O-])OCC(O)CO)C(=O)[O-]
- H2O (WATER; mnx:WATER), H2O, charge 0, SMILES [H]O[H]
EC numbers: 3.1.4.2 (glycerophosphocholine phosphodiesterase)

The same reaction in each source database:
- SABIO-RK 13141: H2O + Glycerophosphoserine = Serine + Glycerol 3-phosphate
